Acidic mammalian chitinase (gene CHIA, UniProt Q95M17, BMDBP00702)

Organism: Bos taurus
Type: enzyme
EC: 3.2.1.14
General function: Involved in cation binding
Specific function: Degrades chitin and chitotriose. May participate in the defense against nematodes, fungi and other pathogens. Plays a role in T-helper cell type 2 (Th2) immune response. Contributes to the response to IL-13 and inflammation in response to IL-13. Stimulates chemokine production by pulmonary epithelial cells. Protects lung epithelial cells against apoptosis and promotes phosphorylation of AKT1. Its function in the inflammatory response and in protecting cells against apoptosis is inhibited by allosamidin, suggesting that the function of this protein depends on carbohydrate binding (By similarity).

Reactions:
Chitin => Chitobiose

Associated metabolites:
Chitin